EC 3.5.1.2, glutaminase (SABIO-RK enzyme)
Other names: L-glutamine amidohydrolase; glutaminase I; L-glutaminase; glutamine aminohydrolase
Class: Hydrolases > Acting on carbon-nitrogen bonds, other than peptide bonds > In linear amides

Reactions measured:
- H2O + L-Glutamine <-> L-Glutamate + NH3
- H2O + D-Glutamine <-> NH3 + D-Glutamate
- H2O + Amide <-> NH3 + Carboxylate